Schematic illustration of the hypoxia-induced signaling pathway leading to Na,K-ATPase downregulation
α1-AMP-Activated Protein Kinase Regulates Hypoxia-Induced Na,K-ATPase Endocytosis via Direct Phosphorylation of Protein Kinase Cζ . Galina A. Gusarova, et al. Mol Cell Biol. 2009 Jul;29(13):3455-3464. PMC2698765, F8

Schematic illustration of the hypoxia-induced signaling pathway leading to Na,K-ATPase downregulation. Hypoxia increases mitochondrial ROS production and leads to AMPK α1 phosphorylation. Activated AMPK directly phosphorylates PKCζ at T410, and PKCζ in turn phosphorylates the Na,K-ATPase α1 subunit at Ser18, triggering its endocytosis.
